One subsystem of iJN678, a genome-scale metabolic model of Synechocystis sp. PCC 6803: 12 reactions and 12 genes.

reaction | equation | compartment | EC | gene rule | PMID
Argininosuccinate synthase | L-Aspartate + ATP + L-Citrulline -> AMP + N(omega)-(L-Arginino)succinate + H+ + Diphosphate | cytosol | 6.3.4.5 | argG | -
Argininosuccinate lyase | N(omega)-(L-Arginino)succinate <-> L-Arginine + Fumarate | cytosol | 4.3.2.1 | argH | -
Asparaginyl-tRNA synthetase | L-Asparagine + ATP + TRNA Asn -> AMP + L-Asparaginyl-tRNA(Asn) + Diphosphate | cytosol | 6.1.1.22 | asnS | -
Aspartate 1-decarboxylase | L-Aspartate + H+ -> Beta-Alanine + CO2 | cytosol | 4.1.1.15, 4.1.1.11 | panD | -
Aspartate kinase | L-Aspartate + ATP -> 4-Phospho-L-aspartate + ADP | cytosol | 2.7.2.4 | lysC | -
Aspartate-semialdehyde dehydrogenase | 4-Phospho-L-aspartate + H+ + NADPH -> L-Aspartate 4-semialdehyde + NADP+ + Phosphate | cytosol | 1.2.1.11 | asd | -
L-alanine dehydrogenase | H+ + NADH + Ammonium + Pyruvate -> L-Alanine + H2O + NAD+ | cytosol | 1.4.1.1 | sll1682 | -
Alanine racemase | L-Alanine <-> D-Alanine | cytosol | 5.1.1.1 | alr | -
D-alanine-D-alanine ligase (reversible) | 2 D-Alanine + ATP <-> ADP + D-Alanyl-D-alanine + H+ + Phosphate | cytosol | 6.3.2.4 | ddlA | -
Alanyl-tRNA synthetase | L-Alanine + ATP + TRNA(Ala) -> L-Alanyl-tRNA(Ala) + AMP + Diphosphate | cytosol | 6.1.1.7 | alaS | -
UDP-N-acetylmuramoyl-L-alanine synthetase | L-Alanine + ATP + UDP-N-acetylmuramate -> ADP + H+ + Phosphate + UDP-N-acetylmuramoyl-L-alanine | cytosol | 6.3.2.8 | murC | -
Aspartyl-tRNA synthetase | L-Aspartate + ATP + TRNA(Asp) -> AMP + L-Aspartyl-tRNA(Asp) + Diphosphate | cytosol | 6.1.1.12, 6.1.1.23 | aspS | -

Subsystem: Alanine, aspartate and glutamate metabolism